VAV2: innate immunity interactions
Curated in InnateDB. Organism: Homo sapiens.

SMAD3 interacts with VAV2 (physical association). tandem affinity purification, keratinocyte, keratinocyte cell line, PMID 18729074; affinity chromatography technology, PMID 18729074
VAV2 interacts with ELAVL1 (physical association; VAV2 rna). anti bait coimmunoprecipitation, epithelial cell, cervical cancer cell line, PMID 19322201